TACC1: pathway-derived functional interactions
Reactome functional interaction network. Organism: Homo sapiens.

- TACC1 is acted on by [expression control] EP300.
- TACC1 is functionally linked, without direction, to [same complex, shared input] AURKA, AURKB, CKAP5, TDRD7.